Organism: Homo sapiens
Source: CORUM
Cell line: MCF7 cells
Purification: coimmunoprecipitation; electrophoretic mobility shift assay
Reference: PMID 10490651

Subunits (3):
- CRABP2 (cellular retinoic acid binding protein 2): Cellular retinoic acid-binding protein 2
- RXRA (retinoid X receptor alpha): Retinoic acid receptor RXR-alpha
- RARA (retinoic acid receptor alpha): Retinoic acid receptor alpha

Complex: CRABP2-RARA-RXRA complex
Both in vitro and in vivo, CRABP2 is associated with RARA and RXRA in a ligand-independent manner in mammalian cells (HL-60, NB-4, and MCF-7). In the nucleus, this protein complex binds the RXR-RAR-specific response element of an retinoic acid target gene (RARE-DR5). Moreover, in the presence of retinoids that bind both the nuclear receptors and CRABP2, enhancement of transactivation by RXRA-RARA heterodimers is observed in the presence of CRABP2.
Synonyms: CRABP2-NR1B1-NR2B1 complex
Functions: nucleus; cellular response to hormone stimulus; positive regulation of DNA-templated transcription; cellular response to retinoic acid
Drugs: Using a luciferase reporter gene assay in COS-1 cells, it was shown that tretinoin (all-trans retinoic acid; atRA) and alitretinoin (9-cis-retinoic acid) enhance the transcriptional activity of the CRABP2-RARA-RXRA complex (PMID: 10490651)
